Relations of Homo sapiens ZNF514 in Comparative Toxicogenomics Database, through Pathway Commons
This database curates links between chemicals and genes. Its gene-to-gene pairs are inferred by rule, often only because both genes are linked to the same chemical, so the cited papers may not show a direct effect.

ZNF514 has its expression controlled by NOG [PMID 27188386].
ZNF514 is affected by 2-palmitoylglycerol [PMID 37199045]; N(alpha)-methyl-L-tryptophan [PMID 31054353]; acrylamide [PMID 32763439]; all-trans-retinoic acid [PMID 33167477]; aristolochic acid A [PMID 33212167]; benzo[a]pyrene [PMID 27901495]; bisphenol A [PMID 31601247]; butanal [PMID 26079696]; cisplatin [PMID 27594783]; copper(II) sulfate [PMID 19549813]; cyclosporin A [PMID 20106945, 25562108]; dorsomorphin [PMID 27188386]; formaldehyde [PMID 23649840]; leflunomide [PMID 28988120]; methyl methanesulfonate [PMID 23649840]; methylmercury chloride [PMID 28001369]; nickel atom [PMID 25583101]; pentanal [PMID 26079696]; phenylmercury acetate [PMID 26272509, 27188386]; trichostatin A [PMID 24935251]; urethane [PMID 28818685]; valproic acid [PMID 24935251, 26272509, 27188386, 28001369].